One subsystem of OptFlux repository model iOD907, a genome-scale metabolic model of Kluyveromyces lactis NRRL Y-1140: 27 reactions and 21 genes.

1. R00590 C3 (L-Serine<=>Dehydroalanine+H2O), EC 4.3.1.17
   C00065 L-Serine ⇌ C00001 H2O + C02218 Dehydroalanine  (cytoplasmic)
   Genes: CHA1A_KLULA_KLLA0C00440g or CHA1B_KLULA_KLLA0E01805g

2. R00177 C3 (ATP+L-Methionine+H2O=>Orthophosphate+Diphosphate+S-Adenosyl-L-methionine), EC 2.5.1.6
   C00001 H2O + C00073 L-Methionine + C00002 ATP → C00009 Orthophosphate + C00019 S-Adenosyl-L-methionine + C00013 Diphosphate  (cytoplasmic)
   Genes: SAM2_KLULA_KLLA0C01782g

3. R07394 C3 (2-Hydroxy-3-keto-5-methylthiopentenyl-1-phosphate+H2O<=>1,2-Dihydroxy-5-(methylthio)pent-1-en-3-one+Orthophosphate), EC 3.1.3.77, 3.1.3.87
   C00001 H2O + C15651 2-Hydroxy-3-keto-5-methylthiopentenyl-1-phosphate ⇌ C15606 1,2-Dihydroxy-5-(methylthio)pent-1-en-3-one + C00009 Orthophosphate  (cytoplasmic)
   Genes: UTR4_KLLA0E22111g

4. R07395 C3 (2,3-Diketo-5-methylthiopentyl-1-phosphate+H2O<=>1,2-Dihydroxy-5-(methylthio)pent-1-en-3-one+Orthophosphate), EC 3.1.3.77
   C00001 H2O + C15650 2,3-Diketo-5-methylthiopentyl-1-phosphate ⇌ C15606 1,2-Dihydroxy-5-(methylthio)pent-1-en-3-one + C00009 Orthophosphate  (cytoplasmic)
   Genes: UTR4_KLLA0E22111g

5. R01402 C3 (5'-Methylthioadenosine+Orthophosphate=>Adenine+S-Methyl-5-thio-D-ribose1-phosphate), EC 2.4.2.28
   C00170 5'-Methylthioadenosine + C00009 Orthophosphate → C00147 Adenine + C04188_S-Methyl-5-thio-D-ribose 1-phosphate_C6H13O7PS  (cytoplasmic)
   Genes: MEU1_KLULA_KLLA0F15664g

6. R04420 C3 (S-Methyl-5-thio-D-ribose1-phosphate<=>S-Methyl-5-thio-D-ribulose1-phosphate), EC 5.3.1.23
   C04188_S-Methyl-5-thio-D-ribose 1-phosphate_C6H13O7PS ⇌ C04582_S-Methyl-5-thio-D-ribulose 1-phosphate_C6H13O7PS  (cytoplasmic)
   Genes: MRI1_KLULA_KLLA0D15455g

7. R07392 C3 (S-Methyl-5-thio-D-ribulose1-phosphate<=>2,3-Diketo-5-methylthiopentyl-1-phosphate+H2O), EC 4.2.1.109
   C04582_S-Methyl-5-thio-D-ribulose 1-phosphate_C6H13O7PS ⇌ C15650 2,3-Diketo-5-methylthiopentyl-1-phosphate + C00001 H2O  (cytoplasmic)
   Genes: MDE1_KLLA0E16435g

8. R01286 C3 (L-Cystathionine+H2O=>L-Homocysteine+NH3+Pyruvate), EC 4.4.1.8
   C02291 L-Cystathionine + C00001 H2O → C00155 L-Homocysteine + C00014 NH3 + C00022 Pyruvate  (cytoplasmic)
   Genes: STR3_KLULA_KLLA0C17028g

9. R00782 C3 (L-Cysteine+H2O<=>Hydrogensulfide+Pyruvate+NH3), EC 4.4.1.1, 4.4.1.8
   C00001 H2O + C00097 L-Cysteine ⇌ C00014 NH3 + C00022 Pyruvate + C00283_Hydrogen sulfide_H2S  (cytoplasmic)
   Genes: CYS3_KLULA_KLLA0F07909g or CYSA_KLULA_KLLA0E21319g or STR3_KLULA_KLLA0C17028g

10. R01288 C3 (O-Succinyl-L-homoserine+Hydrogensulfide=>L-Homocysteine+Succinate), EC 2.5.1.48
   C00283_Hydrogen sulfide_H2S + C01118 O-Succinyl-L-homoserine → C00155 L-Homocysteine + C00042 Succinate  (cytoplasmic)
   Genes: STR2_KLULA_KLLA0B04378g

11. R00650 C3 (S-Adenosyl-L-methionine+L-Homocysteine=>S-Adenosyl-L-homocysteine+L-Methionine), EC 2.1.1.10
   C00155 L-Homocysteine + C00019 S-Adenosyl-L-methionine → C00073 L-Methionine + C00021 S-Adenosyl-L-homocysteine  (cytoplasmic)
   Genes: SAM4_KLULA_KLLA0D01551g

12. R07396 C3 (4-Methylthio-2-oxobutanoicacid+L-Glutamate<=>L-Methionine+2-Oxoglutarate), EC 2.6.1.5, 2.6.1.57
   C00025 L-Glutamate + C01180_4-Methylthio-2-oxobutanoic acid_C5H8O3S ⇌ C00073 L-Methionine + C00026 2-Oxoglutarate  (cytoplasmic)
   Genes: AAT1_KLULA_KLLA0F13640g or AAT2_KLULA_KLLA0F17754g

13. R02025 C3 (L-Methionine+Thioredoxindisulfide+H2O<=>L-MethionineS-oxide+Thioredoxin), EC 1.8.4.13, 1.8.4.14
   C00001 H2O + C00073 L-Methionine + C00343_Thioredoxin disulfide_C10H12N4O4S2R4 ⇌ C02989_L-Methionine S-oxide_C5H11NO3S + C00342 Thioredoxin  (cytoplasmic)
   Genes: FRMSR_KLLA0F26587g

14. R04859 C3 (O-Acetyl-L-serine+Thiosulfate+Thioredoxin+H+=>L-Cysteine+Sulfite+Thioredoxindisulfide+Acetate), EC 2.5.1.47, 2.5.1.49
   C00979 O-Acetyl-L-serine + C00342 Thioredoxin + C00080 H+ + C00320 Thiosulfate → C00094 Sulfite + C00097 L-Cysteine + C00343_Thioredoxin disulfide_C10H12N4O4S2R4 + C00033 Acetate  (cytoplasmic)
   Genes: CYSK_KLULA_KLLA0C18029g or MET17_KLLA0D04037g or YGR012W_KLULA_KLLA0F01815g

15. R03260 C3 (O-Succinyl-L-homoserine+L-Cysteine=>L-Cystathionine+Succinate), EC 2.5.1.48
   C00097 L-Cysteine + C01118 O-Succinyl-L-homoserine → C02291 L-Cystathionine + C00042 Succinate  (cytoplasmic)
   Genes: STR2_KLULA_KLLA0B04378g

16. R00895 C3 (L-Cysteine+2-Oxoglutarate<=>Mercaptopyruvate+L-Glutamate), EC 2.6.1.1, 2.6.1.3
   C00026 2-Oxoglutarate + C00097 L-Cysteine ⇌ C00957 Mercaptopyruvate + C00025 L-Glutamate  (cytoplasmic)
   Genes: AAT1_KLULA_KLLA0F13640g or AAT2_KLULA_KLLA0F17754g

17. R02433 C3 (L-Cysteate+2-Oxoglutarate<=>3-Sulfopyruvate+L-Glutamate), EC 2.6.1.1
   C00026 2-Oxoglutarate + C00506 L-Cysteate ⇌ C00025 L-Glutamate + C05528 3-Sulfopyruvate  (cytoplasmic)
   Genes: AAT1_KLULA_KLLA0F13640g or AAT2_KLULA_KLLA0F17754g

18. R00896 C3 (L-Cysteine+2-Oxoglutarate<=>Mercaptopyruvate+DL-Glutamate), EC 2.6.1.1
   C00026 2-Oxoglutarate + C00097 L-Cysteine ⇌ C00957 Mercaptopyruvate + C00302 DL-Glutamate  (cytoplasmic)
   Genes: AAT1_KLULA_KLLA0F13640g or AAT2_KLULA_KLLA0F17754g

19. R02619 C3 (3-Sulfino-L-alanine+2-Oxoglutarate=>3-Sulfinylpyruvate+L-Glutamate), EC 2.6.1.1
   C00026 2-Oxoglutarate + C00606 3-Sulfino-L-alanine → C05527 3-Sulfinylpyruvate + C00025 L-Glutamate  (cytoplasmic)
   Genes: AAT1_KLULA_KLLA0F13640g or AAT2_KLULA_KLLA0F17754g

20. R00192 C3 (S-Adenosyl-L-homocysteine+H2O=>Adenosine+L-Homocysteine), EC 3.3.1.1
   C00001 H2O + C00021 S-Adenosyl-L-homocysteine → C00212 Adenosine + C00155 L-Homocysteine  (cytoplasmic)
   Genes: SAH1_KLULA_KLLA0A01199g

21. R04405 C3 (5-Methyltetrahydropteroyltri-L-glutamate+L-Homocysteine=>Tetrahydropteroyltri-L-glutamate+L-Methionine), EC 2.1.1.14
   C00155 L-Homocysteine + C04489 5-Methyltetrahydropteroyltri-L-glutamate → C00073 L-Methionine + C04144 Tetrahydropteroyltri-L-glutamate  (cytoplasmic)
   Genes: MET6_KLULA_KLLA0E20065g

22. R01287 C3 (O-Acetyl-L-homoserine+Hydrogensulfide=>L-Homocysteine+Acetate), EC 2.5.1.49
   C00283_Hydrogen sulfide_H2S + C01077 O-Acetyl-L-homoserine → C00155 L-Homocysteine + C00033 Acetate  (cytoplasmic)
   Genes: MET17_KLLA0D04037g

23. R02408 C3 (L-Cystine+H2O=>Pyruvate+NH3+Thiocysteine), EC 4.4.1.1, 4.4.1.8
   C00001 H2O + C00491 L-Cystine → C01962 Thiocysteine + C00014 NH3 + C00022 Pyruvate  (cytoplasmic)
   Genes: CYS3_KLULA_KLLA0F07909g or CYSA_KLULA_KLLA0E21319g or STR3_KLULA_KLLA0C17028g

24. R07393 C3 (2,3-Diketo-5-methylthiopentyl-1-phosphate<=>2-Hydroxy-3-keto-5-methylthiopentenyl-1-phosphate), EC 3.1.3.77, 5.3.2.5
   C15650 2,3-Diketo-5-methylthiopentyl-1-phosphate ⇌ C15651 2-Hydroxy-3-keto-5-methylthiopentenyl-1-phosphate  (cytoplasmic)
   Genes: UTR4_KLLA0E22111g

25. R07364 C3 (1,2-Dihydroxy-5-(methylthio)pent-1-en-3-one+Oxygen<=>4-Methylthio-2-oxobutanoicacid+Formate), EC 1.13.11.54
   C15606 1,2-Dihydroxy-5-(methylthio)pent-1-en-3-one + C00007 Oxygen ⇌ C00058 Formate + C01180_4-Methylthio-2-oxobutanoic acid_C5H8O3S  (cytoplasmic)
   Genes: ADI1_KLULA_KLLA0D14487g

26. R07363 C3 (1,2-Dihydroxy-5-(methylthio)pent-1-en-3-one+Oxygen<=>3-(Methylthio)propionicacid+Formate+CO), EC 1.13.11.53
   C15606 1,2-Dihydroxy-5-(methylthio)pent-1-en-3-one + C00007 Oxygen ⇌ C00058 Formate + C08276_3-(Methylthio)propionic acid_C4H8O2S + C00237 CO CO  (cytoplasmic)
   Genes: ADI1_KLULA_KLLA0D14487g

27. R03132 C3 corrected (O-Acetyl-L-serine+Thiosulfate+H+=>S-Sulfo-L-cysteine+Acetate), EC 2.5.1.48
   C00979 O-Acetyl-L-serine + C00320 Thiosulfate + C00080 H+ → C05824 S-Sulfo-L-cysteine + C00033 Acetate  (cytoplasmic)
   Genes: STR2_KLULA_KLLA0B04378g

Genes: STR2_KLULA_KLLA0B04378g, SAM2_KLULA_KLLA0C01782g, AAT1_KLULA_KLLA0F13640g, AAT2_KLULA_KLLA0F17754g, MDE1_KLLA0E16435g, SAM4_KLULA_KLLA0D01551g, MET6_KLULA_KLLA0E20065g, STR3_KLULA_KLLA0C17028g, CYS3_KLULA_KLLA0F07909g, CYSA_KLULA_KLLA0E21319g, FRMSR_KLLA0F26587g, UTR4_KLLA0E22111g, MRI1_KLULA_KLLA0D15455g, ADI1_KLULA_KLLA0D14487g, CHA1A_KLULA_KLLA0C00440g, CHA1B_KLULA_KLLA0E01805g, SAH1_KLULA_KLLA0A01199g, MEU1_KLULA_KLLA0F15664g, CYSK_KLULA_KLLA0C18029g, MET17_KLLA0D04037g, YGR012W_KLULA_KLLA0F01815g

Subsystem: Cysteine and methionine metabolism